Causal activity model. Organism: Mus musculus.

1. protein binding, enabled by Bscl2 [PMID 27806294]
   part of: negative regulation of catalytic activity (part of regulation of phosphatidic acid biosynthetic process (part of lipid droplet organization); input Gpat3) [PMID 27806294]
2. protein binding, enabled by Bscl2 [PMID 27806294]
   part of: negative regulation of catalytic activity (part of regulation of phosphatidic acid biosynthetic process (part of lipid droplet organization); input Gpat4) [PMID 27806294]
3. protein binding, enabled by Gpat3 [PMID 27806294]
4. protein binding, enabled by Gpat4 [PMID 27806294]

Gene products: Bscl2, Gpat3, Gpat4

Model: PMID_27806294_Bscl2_Gpat_hjd